A KEGG ortholog group

[Functional classification]
  KEGG Orthology (KO) > Brite Hierarchies > Protein families: signaling and cellular processes > Bacterial toxins
  Bacterial toxins > Type III toxins: Intracellular toxins > Adenylate cyclase > Exoenzyme Y

The ortholog described above: adenylate cyclase ExoY
KEGG ortholog K16637
Symbol: exoY

[Genes in model organisms]
  Pseudomonas aeruginosa PAO1: exoY

[Cross-references]
  GO: 0008294

[References]
  Aktories K and Barbieri JT. Bacterial cytotoxins: targeting eukaryotic switches. Nat Rev Microbiol 3:397-410 (2005) doi:10.1038/nrmicro1150
  Hauser AR. The type III secretion system of Pseudomonas aeruginosa: infection by injection. Nat Rev Microbiol 7:654-65 (2009) doi:10.1038/nrmicro2199
  Filloux A. Protein Secretion Systems in Pseudomonas aeruginosa: An Essay on Diversity, Evolution, and Function. Front Microbiol 2:155 (2011) doi:10.3389/fmicb.2011.00155
